Organism: Herminiimonas arsenicoxydans

Sub-pathway: (S)-tetrahydrodipicolinate from L-aspartate
Step 3 of 4: 4-hydroxy-tetrahydrodipicolinate synthase, gene dapA (HEAR2175), UniProt A4G724, EC 4.3.3.7
  L-aspartate 4-semialdehyde + pyruvate = (2S,4S)-4-hydroxy-2,3,4,5-tetrahydrodipicolinate + H2O + H(+) [RHEA:34171]
  Location: Cytoplasm
  Evidence for the pathway: by sequence model
Step 4 of 4: 4-hydroxy-tetrahydrodipicolinate reductase, gene dapB (HEAR2657), UniProt A4G8E2, EC 1.17.1.8
  (S)-2,3,4,5-tetrahydrodipicolinate + NAD(+) + H2O = (2S,4S)-4-hydroxy-2,3,4,5-tetrahydrodipicolinate + NADH + H(+) [RHEA:35323]
  (S)-2,3,4,5-tetrahydrodipicolinate + NADP(+) + H2O = (2S,4S)-4-hydroxy-2,3,4,5-tetrahydrodipicolinate + NADPH + H(+) [RHEA:35331]
  Location: Cytoplasm
  Evidence for the pathway: by sequence model

Sub-pathway: LL-2,6-diaminopimelate from (S)-tetrahydrodipicolinate (succinylase route)
Step 1 of 3: 2,3,4,5-tetrahydropyridine-2,6-dicarboxylate N-succinyltransferase, gene dapD (HEAR1324), UniProt A4G4R0, EC 2.3.1.117
  (S)-2,3,4,5-tetrahydrodipicolinate + succinyl-CoA + H2O = (S)-2-succinylamino-6-oxoheptanedioate + CoA [RHEA:17325]
  Location: Cytoplasm
  Evidence for the pathway: by sequence model
Step 3 of 3: Succinyl-diaminopimelate desuccinylase, gene dapE (HEAR1321), UniProt A4G4Q7, EC 3.5.1.18
  N-succinyl-(2S,6S)-2,6-diaminopimelate + H2O = (2S,6S)-2,6-diaminopimelate + succinate [RHEA:22608]
  Cofactors: Zn(2+), Co(2+)
  Function: Catalyzes the hydrolysis of N-succinyl-L,L-diaminopimelic acid (SDAP), forming succinate and LL-2,6-diaminopimelate (DAP), an intermediate involved in the bacterial biosynthesis of lysine and meso-diaminopimelic acid, an essential component of bacterial cell walls.
  Evidence for the pathway: by sequence model

Sub-pathway: DL-2,6-diaminopimelate from LL-2,6-diaminopimelate
Step 1 of 1: Diaminopimelate epimerase, gene dapF (HEAR2955), UniProt A4G980, EC 5.1.1.7
  (2S,6S)-2,6-diaminopimelate = meso-2,6-diaminopimelate [RHEA:15393]
  Location: Cytoplasm
  Evidence for the pathway: by sequence model

Pathway: L-lysine biosynthesis via DAP pathway (amino-acid biosynthesis) in Herminiimonas arsenicoxydans.
